# Tiomolibdate diammonium (USAN)
KEGG drug D09681

Properties:
  Formula: MoS4. 2NH4
  Exact mass: 261.8624
  Mol weight: 260.30

Efficacy:
  Antidote (copper)

Class:
  Vitamin and mineral
  DG01692  Chelator

Classification:
  Anatomical Therapeutic Chemical (ATC) classification > A ALIMENTARY TRACT AND METABOLISM > A16 OTHER ALIMENTARY TRACT AND METABOLISM PRODUCTS > A16A OTHER ALIMENTARY TRACT AND METABOLISM PRODUCTS > A16AX Various alimentary tract and metabolism products > A16AX22 Tiomolibdic acid
  Drug groups > Vitamin and mineral > DG01692  Chelator > DG03249  Thiomolibdic acid

Comment:
  ATC code: A16AX22
  Chemical structure group: DG03249

Cross-references:
  CAS: 15060-55-6
  PubChem: 124490421
